EC 3.1.3.8: 3-phytase (BRENDA) (part 8 of 16)
Reaction: myo-inositol hexakisphosphate + H2O = 1D-myo-inositol 1,2,4,5,6-pentakisphosphate + phosphate

Correia, I.; Aksu, S.; Adao, P.; Pessoa, J.C.; Sheldon, R.A.; Arends, I.W. Vanadate substituted phytase: Immobilization, structural characterization and performance for sulfoxidations (2008), J. Inorg. Biochem., 102, 318-329.
Organisms: Aspergillus niger
Protein: the enzyme may be a 3-phytase, EC 3.1.3.8, or a 4-phytase (synonym 6-phytase, EC 3.1.3.26). The product of the hydrolysis of myo-inositol hexakisphosphate to 1D-myo-inositol 1,2,4,5,6-pentakisphosphate (3-phytase) or 1D-myo-inositol 1,2,3,5,6-pentakisphosphate (4-phytase) (i.e. 1L-myo-inositol 1,2,3,4,5-pentakisphosphate if 1L numbering is applied) has not been analyzed. The reaction was monitored by analyzing the released phosphate
Substrates and products: 4-nitrophenyl phosphate + H2O -> 4-nitrophenol + phosphate (The enzyme may be a 3-phytase, EC 3.1.3.8, or a 4-phytase (synonym 6-phytase, EC 3.1.3.26). The product of the hydrolysis of myo-inositol hexakisphosphate to 1D-myo-inositol 1,2,4,5,6-pentakisphosphate (3-phytase) or 1D-myo-inositol 1,2,3,5,6-pentakisphosphate (4-phytase) (i.e. 1L-myo-inositol 1,2,3,4,5-pentakisphosphate if 1L numbering is applied) has not been analyzed. The reaction was monitored by analyzing the released phosphate)
Metals and ions: vanadate (incubation with vanadate to obtain a biocatalyst in the asymmetric sulfoxidation of thioanisole using hydrogen peroxide. Vanadate is coordinatecd to oxygen functions at two different binding sites, and the alpha-helical content decreases upon coordination of vanadate)
Inhibitors (-): vanadate (51V-NMR studies show that vanadate is incorporated in the active site. Enzyme shows higher affinity for vanadate at pH 5.0 than at pH 7.6. vanadium is covalently coordinated in the active site of the enzyme to an apical histidine and to oxygen donors. Two sites are available for coordination. Upon addition of H2O2 two peroxide-vanadate-phytase complexes are formed at pH 5.0 in the case of 3-phytase)
Source tissue: commercial preparation
pH optimum: 4.5 (assay at)
Temperature optimum: 37 °C (assay at)
Organic solvents: 1,2-dimethoxyethane (presence of 30% increases the alpha-helical content of the phytase); acetonitrile (presence decreases the alpha-helical content of the phytase); Ethanol (presence of 30% increases the alpha-helical content of the phytase)
Application: biotechnology (a cross-linked enzyme aggregate (CLEA) of 3-phytase is synthesised, which is incubated with vanadate and tested as a biocatalyst in the asymmetric sulfoxidation of thioanisole using hydrogen peroxide as the oxidant. The results show that the 3-phytase-CLEA demonstrates a similar efficiency (ca. 95% conversion) and asymmetric induction (ca. 60%) as the free enzyme. Moreover, the 3-phytase-CLEA can be reused at least three times without significant loss of activity); synthesis (immobilization of enzyme via a cross-linked enzyme aggregate. The immobilized enzyme incubated with vanadate shows a similar efficiency and asymmetric induction as the free enzyme and can be used at least three times without significant loss of activity. In presence of organic solvents, the activtiy is still limited. Vanadate is coordinatecd to oxygen functions at two different binding sites, and the alpha-helical content decreases upon coordination of vanadate)
Names used: 3-phytase

Shao, N.; Huang, H.; Meng, K.; Luo, H.; Wang, Y.; Yang, P.; Yao, B. Cloning, expression, and characterization of a new phytase from the phytopathogenic bacterium Pectobacterium wasabiae DSMZ 18074 (2008), J. Microbiol. Biotechnol., 18, 1221-1226.
Organisms: Pectobacterium wasabiae
Protein: strain DSMZ 18074
Substrates and products: myo-inositol hexakisphosphate + H2O -> 1D-myo-inositol 1,2,4,5,6-pentakisphosphate + 1D-myo-inositol-1,2,5,6 tetrakisphosphate + phosphate
Activators (+): EDTA (1 mM, 113% of initial activity)
Inhibitors (-): Ag+ (1 mM, 25% of initial activity); Cr3+ (1 mM, 25% of initial activity); Cu2+ (1 mM, 3% of initial activity); Fe3+ (1 mM, 2.5% of initial activity); Hg2+ (1 mM, 0.6% of initial activity); SDS (1 mM, 0.4% of initial activity); Zn2+ (1 mM, 11% of initial activity)
KM: 0.17 mM for myo-inositol hexakisphosphate (pH 5.0, 37°C)
Specific activity: 1072 µmol/min/mg (pH 5.0, 37°C)
Post-translational modification: proteolytic modification (sequence contains a putative signal sequence of 27 amino acids)
Subunits: x * 45000, mature protein, calculated
Molecular weight: 45000 Da (x * 45000, mature protein, calculated)
pH optimum: 5
Temperature optimum: 50 °C
pI: 5.5 (calculated)
pH stability: 3-10 (1 h, 37°C, more than 80% of initial activity retained)
Thermal stability: 50 °C (30 min, 70% residual activity); 70 °C (2 min, loss of 90% of activity)
Cloning: expression in Escherichia coli
Names used: AppA

Farhat, A.; Chouayekh, H.; Ben Farhat, M.; Bouchaala, K.; Bejar, S. Gene cloning and characterization of a thermostable phytase from Bacillus subtilis US417 and assessment of its potential as a feed additive in comparison with a commercial enzyme (2008), Mol. Biotechnol., 40, 127-135.
Organisms: Bacillus subtilis, Bacillus subtilis US417
Protein: Q84B22 [Bacillus subtilis, Bacillus subtilis US417]
Substrates and products: ADP + H2O -> ? + phosphate (80% of the activity with myo-inositol hexakisphosphate) [Bacillus subtilis, Bacillus subtilis US417]; AMP + H2O -> adenosine + phosphate (10% of the activity with myo-inositol hexakisphosphate) [Bacillus subtilis, Bacillus subtilis US417]; ATP + H2O -> ? + phosphate (97% of the activity with myo-inositol hexakisphosphate) [Bacillus subtilis, Bacillus subtilis US417]; myo-inositol hexakisphosphate + H2O -> 1D-myo-inositol 1,2,4,5,6-pentakisphosphate + 1D-myo-inositol-1,2,5,6 tetrakisphosphate + phosphate [Bacillus subtilis, Bacillus subtilis US417]
Metals and ions: Ca2+ (required) [Bacillus subtilis]
Inhibitors (-): EDTA (1 mM, complete inhibition) [Bacillus subtilis]
KM: 0.52 mM for myo-inositol hexakisphosphate (pH 7.5, 55°C) [Bacillus subtilis]
Specific activity: 25 µmol/min/mg (pH 7.5, 55°C) [Bacillus subtilis]
Subunits: x * 41800, calculated [Bacillus subtilis]
Molecular weight: 41800 Da (x * 41800, calculated) [Bacillus subtilis]
pH optimum: 7.5 [Bacillus subtilis]
Temperature optimum: 55 °C [Bacillus subtilis]
Thermal stability: 60 °C (10 min, 22% of initial activity, absence of Ca2+) [Bacillus subtilis]; 75 °C (10 min, 77% of initial activity, presence of 5 mM Ca2+) [Bacillus subtilis]

L Starnes, D.; Padmanabhan, P.; Sahi, S.V. Effect of P sources on growth, P accumulation and activities of phytase and acid phosphatases in two cultivars of annual ryegrass (Lolium multiflorum L.) (2008), Plant Physiol. Biochem., 46, 580-589.
Organisms: Lolium multiflorum
Source tissue: root (both phytase and acid phosphatase enzyme activities in the root increase substantially in response to phosphorus-sufficient condition. The lowest enzyme activity is observed in the absence of any phosphorus source in the media. The level of acid phosphatase and phytase activities is more or less the same under various growth conditions)

Tung, E.T.; Ma, H.W.; Cheng, C.; Lim, B.L.; Wong, K.B. Stabilization of beta-propeller phytase by introducing Xaa-->Pro and Gly-->Ala substitutions at consensus positions (2008), Protein Pept. Lett., 15, 297-299.
Organisms: Bacillus licheniformis
Protein: the enzyme may be a 3-phytase, EC 3.1.3.8, or a 4-phytase (synonym 6-phytase, EC 3.1.3.26). The product of the hydrolysis of myo-inositol hexakisphosphate to 1D-myo-inositol 1,2,4,5,6-pentakisphosphate (3-phytase) or 1D-myo-inositol 1,2,3,5,6-pentakisphosphate (4-phytase) (i.e. 1L-myo-inositol 1,2,3,4,5-pentakisphosphate if 1L numbering is applied) has not been analyzed. The reaction was monitored by analyzing the released phosphate
Variants: G117A/G266A (mutant shows similar Km, kcat and optimal Ca2+-concentration values to wild-type, mutation at G177 and G266 results in a substantial stabilization of PhyL compared to wild-type (DELTAG value of 8 kJ/mol) with an elevated DELTAG value of 20 kJ/mol); H32P/S256P/K304P/K324P/S353P (mutant shows similar Km, kcat and optimal Ca2+-concentration values to wild-type, mutation at 5 consensus positions only slightly enhances stabilization compared to wild-type (DELTAG value of 8 kJ/mol) with a DELTAG value of 8.8 kJ/mol)
Names used: phyL

Kuang, R.; Chan, K.H.; Yeung, E.; Lim, B.L. Molecular and biochemical characterization of AtPAP15, a purple acid phosphatase with phytase activity, in Arabidopsis (2009), Plant Physiol., 151, 199-209.
Organisms: Arabidopsis thaliana
Protein: purple acid phosphatase with phytase activity
Substrates and products: 3-phosphoglycerate + H2O -> glycerate + phosphate (69% of the activity with 4-nitrophenylphosphate); 4-nitrophenylphosphate + H2O -> 4-nitrophenol + phosphate; ADP + H2O -> ? + phosphate (50% of the activity with 4-nitrophenylphosphate); D-glucose 6-phosphate + H2O -> D-glucose + phosphate (20% of the activity with 4-nitrophenylphosphate); dATP + H2O -> ? + phosphate (31% of the activity with 4-nitrophenylphosphate); dCTP + H2O -> ? + phosphate (35% of the activity with 4-nitrophenylphosphate); dGTP + H2O -> ? + phosphate (52% of the activity with 4-nitrophenylphosphate); diphosphate + H2O -> 2 phosphate (95% of the activity with 4-nitrophenylphosphate); dTTP + H2O -> ? + phosphate (37% of the activity with 4-nitrophenylphosphate); glycerol 3-phosphate + H2O -> glycerol + phosphate (43% of the activity with 4-nitrophenylphosphate); myo-inositol hexakisphosphate + H2O -> myo-inositol 1,2,4,5,6-pentakisphosphate + myo-inositol-1,2,5,6 tetrakisphosphate + phosphate (7% of the activity with 4-nitrophenylphosphate); O-phospho-L-serine + H2O -> L-serine + phosphate (25% of the activity with 4-nitrophenylphosphate); O-phospho-L-tyrosine + H2O -> L-tyrosine + phosphate (28% of the activity with 4-nitrophenylphosphate); phosphoenolpyruvate + H2O -> pyruvate + phosphate (92% of the activity with 4-nitrophenylphosphate)
Metals and ions: Ca2+ (127% of initial activity); Zn2+ (129.4%, of initial activity)
Inhibitors (-): Cu2+ (17.8% of initial activity); neither inhibitory nor stimulating: Mn2+, Mg2+, Ni2+, SO4-, and NO3-; SO3- (43.1% of initial activity)
KM: 0.278 mM for myo-inositol hexakisphosphate (37°C, pH 4.5); 0.703 mM for 4-nitrophenylphosphate (37°C, pH 4.5); 0.801 mM for phosphoenolpyruvate (37°C, pH 4.5)
kcat: 8.85 s-1 for myo-inositol hexakisphosphate (37°C, pH 4.5); 161.9 s-1 for 4-nitrophenylphosphate (37°C, pH 4.5); 198 s-1 for phosphoenolpyruvate (37°C, pH 4.5)
kcat/KM: 31.8 mM-1 s-1 for myo-inositol hexakisphosphate (37°C, pH 4.5); 232 mM-1 s-1 for 4-nitrophenylphosphate (37°C, pH 4.5); 248 mM-1 s-1 for phosphoenolpyruvate (37°C, pH 4.5)
Specific activity: 10 µmol/min/mg (37°C, pH 4.5)
Function: physiological function (gene disruption mutants show a lower phytase and phophatase activity in seedlings and germinating pollen and lower pollen germination rate)
Source tissue: pollen (strong expression in the early stages of seedling growth and pollen germination); root; seedling (strong expression in the early stages of seedling growth and pollen germination); vasculature
Subunits: monomer (1 * 60000, SDS-PAGE)
Molecular weight: 58000 Da (gel filtration); 60000 Da (1 * 60000, SDS-PAGE)
pH optimum: 4.5
Temperature range: 23-37 °C
Cloning: expression in Nicotiana tabacum
Names used: AtPAP15

Ragon, M.; Hoh, F.; Aumelas, A.; Chiche, L.; Moulin, G.; Boze, H. Structure of Debaryomyces castellii CBS 2923 phytase (2009), Acta Crystallogr. Sect. F, 65, 321-326.
Organisms: Debaryomyces castellii, Debaryomyces castellii CBS 2923
Protein: phyt (A2TBB4) [Debaryomyces castellii, Debaryomyces castellii CBS 2923]
Crystal structure: to 2.3 A resolution. The structure can be divided into two parts: a large alpha/beta-domain with a six-stranded beta-sheet and a small alpha-domain. The four active sites of the tetramer are solvent-exposed and are accessible to substrate [Debaryomyces castellii]

Emiola, A.; Akinremi, O.; Slominski, B.; Nyachoti, C.M. Nutrient utilization and manure P excretion in growing pigs fed corn-barley-soybean based diets supplemented with microbial phytase (2009), Anim. Sci. J., 80, 19-26.
Organisms: Aspergillus niger
Application: nutrition (complete removal of inorganic phosphate from growing pig diets coupled with phytase supplementation improves digestibility and retention of phosphor and nitrogen, thus reducing manure phosphor excretion without any negative effect on pig performance)

Singh, B.; Satyanarayana, T. Plant growth promotion by an extracellular HAP-phytase of a thermophilic mold Sporotrichum thermophile (2010), Appl. Biochem. Biotechnol., 160, 1267-1276.
Organisms: Thermothelomyces heterothallicus
Substrates and products: phytase hydrolyzes and liberates inorganic phosphate from Ca2+, Mg2+, and Co2+ phytates more efficiently than those of Al3+, Fe2+, Fe3+, and Zn2+
Metals and ions: Ca2+ (phytase hydrolyzes and liberates inorganic phosphate from Ca2+, Mg2+, and Co2+ phytates more efficiently than those of Al3+, Fe2+, Fe3+, and Zn2+); Co2+ (phytase hydrolyzes and liberates inorganic phosphate from Ca2+, Mg2+, and Co2+ phytates more efficiently than those of Al3+, Fe2+, Fe3+, and Zn2+); Mg2+ (phytase hydrolyzes and liberates inorganic phosphate from Ca2+, Mg2+, and Co2+ phytates more efficiently than those of Al3+, Fe2+, Fe3+, and Zn2+)
Temperature optimum: the hydrolysis rate is higher at 60°C as compared to 26°C
Application: agriculture (the dry weight and inorganic phosphate contents of wheat plants are high when supplemented with phytase or fungal spores. The plants provided with 5 mg phytate per plant exhibit enhanced growth and inorganic phosphate. With increase in the dosage of phytase, there is an increase in growth and inorganic phosphate of plants, the highest being at 20 U per plant. The compost made employing the combined native microflora of the wheat straw and Sporotrichum. Thermophile promots growth of the plants. The plant-growth-promoting effect is higher with the compost made using Sporotricum thermophile than that from only the native microflora)

Mullaney, E.J.; Locovare, H.; Sethumadhavan, K.; Boone, S.; Lei, X.G.; Ullah, A.H. Site-directed mutagenesis of disulfide bridges in Aspergillus niger NRRL 3135 phytase (PhyA), their expression in Pichia pastoris and catalytic characterization (2010), Appl. Microbiol. Biotechnol., 87, 1367-1372.
Organisms: Aspergillus niger, Aspergillus niger NRRL 3135
Protein: phyA (P34752) (NRRL 3135; phyA (P34752): gene phyA) [Aspergillus niger, Aspergillus niger NRRL 3135]
Natural substrates and products: myo-inositol-1,2,3,4,5,6-hexakisphosphate + H2O -> ? + phosphate [Aspergillus niger, Aspergillus niger NRRL 3135]
Substrates and products: myo-inositol hexakisphosphate + H2O -> 1D-myo-inositol 1,2,4,5,6-pentakisphosphate + 1D-myo-inositol-1,2,5,6 tetrakisphosphate + phosphate [Aspergillus niger, Aspergillus niger NRRL 3135]
KM: 0.045 mM for myo-inositol hexakisphosphate (mutant C435G, pH 2.5, 42°C) [Aspergillus niger]; 0.045 mM for myo-inositol-1,2,3,4,5,6-hexakisphosphate (pH 2.5, 42°C, recombinant mutant C435G) [Aspergillus niger]; 0.056 mM for myo-inositol hexakisphosphate (mutant C264G, pH 6.0, 37°C) [Aspergillus niger]; 0.056 mM for myo-inositol-1,2,3,4,5,6-hexakisphosphate (pH 6.0, 37°C, recombinant mutant C264G) [Aspergillus niger]; 0.07 mM for myo-inositol hexakisphosphate (wild-type, pH 5.0, 58°C) [Aspergillus niger]; 0.07 mM for myo-inositol-1,2,3,4,5,6-hexakisphosphate (pH 5.0, 58°C, recombinant wild-type enzyme) [Aspergillus niger]; 0.145 mM for myo-inositol hexakisphosphate (mutant C215S, pH 5.0, 37°C) [Aspergillus niger]; 0.145 mM for myo-inositol-1,2,3,4,5,6-hexakisphosphate (pH 5.0, 37°C, recombinant mutant C215S) [Aspergillus niger]; 0.18 mM for myo-inositol hexakisphosphate (mutant C31G, pH 5.5, 53°C) [Aspergillus niger]; 0.18 mM for myo-inositol-1,2,3,4,5,6-hexakisphosphate (pH 5.5, 53°C, recombinant mutant C31G) [Aspergillus niger]
kcat: 3-6 s-1 for myo-inositol hexakisphosphate (mutant C264G, pH 6.0, 37°C) [Aspergillus niger]; 3-6 s-1 for myo-inositol-1,2,3,4,5,6-hexakisphosphate (pH 6.0, 37°C, recombinant mutant C264G) [Aspergillus niger]; 62 s-1 for myo-inositol hexakisphosphate (mutant C215S, pH 5.0, 37°C) [Aspergillus niger]; 62 s-1 for myo-inositol-1,2,3,4,5,6-hexakisphosphate (pH 5.0, 37°C, recombinant mutant C215S) [Aspergillus niger]; 90 s-1 for myo-inositol hexakisphosphate (mutant C435G, pH 2.5, 42°C) [Aspergillus niger]; 90 s-1 for myo-inositol-1,2,3,4,5,6-hexakisphosphate (pH 2.5, 42°C, recombinant mutant C435G) [Aspergillus niger]; 234 s-1 for myo-inositol hexakisphosphate (mutant C31G, pH 5.5, 53°C) [Aspergillus niger]; 234 s-1 for myo-inositol-1,2,3,4,5,6-hexakisphosphate (pH 5.5, 53°C, recombinant mutant C31G) [Aspergillus niger]; 350 s-1 for myo-inositol hexakisphosphate (wild-type, pH 5.0, 58°C) [Aspergillus niger]; 350 s-1 for myo-inositol-1,2,3,4,5,6-hexakisphosphate (pH 5.0, 58°C, recombinant wild-type enzyme) [Aspergillus niger]
kcat/KM: 0.00043 mM-1 s-1 for myo-inositol-1,2,3,4,5,6-hexakisphosphate (pH 5.0, 37°C, recombinant mutant C215S) [Aspergillus niger]; 0.00072 mM-1 s-1 for myo-inositol-1,2,3,4,5,6-hexakisphosphate (pH 6.0, 37°C, recombinant mutant C264G) [Aspergillus niger]; 0.0013 mM-1 s-1 for myo-inositol-1,2,3,4,5,6-hexakisphosphate (pH 5.5, 53°C, recombinant mutant C31G) [Aspergillus niger]; 0.002 mM-1 s-1 for myo-inositol-1,2,3,4,5,6-hexakisphosphate (pH 2.5, 42°C, recombinant mutant C435G) [Aspergillus niger]; 0.005 mM-1 s-1 for myo-inositol-1,2,3,4,5,6-hexakisphosphate (pH 5.0, 58°C, recombinant wild-type enzyme) [Aspergillus niger]; 430 mM-1 s-1 for myo-inositol hexakisphosphate (mutant C215S, pH 5.0, 37°C) [Aspergillus niger]; 720 mM-1 s-1 for myo-inositol hexakisphosphate (mutant C264G, pH 6.0, 37°C) [Aspergillus niger]; 1300 mM-1 s-1 for myo-inositol hexakisphosphate (mutant C31G, pH 5.5, 53°C) [Aspergillus niger]; 2000 mM-1 s-1 for myo-inositol hexakisphosphate (mutant C435G, pH 2.5, 42°C) [Aspergillus niger]; 5000 mM-1 s-1 for myo-inositol hexakisphosphate (wild-type, pH 5.0, 58°C) [Aspergillus niger]
Variants: C215S (removal of disulfide bridge results in increase in Km, decrease in kcat value, loss of activity at 58°C) [Aspergillus niger]; C215S (site-directed mutagenesis, the mutant shows altered temperature optimum compared to the wild-type enzyme) [Aspergillus niger]; C264G (removal of disulfide bridge results in decrease in kcat value, loss of activity at 58°C) [Aspergillus niger]; C264G (site-directed mutagenesis, the mutant shows altered pH and temperature optima compared to the wild-type enzyme) [Aspergillus niger]; C31G (removal of disulfide bridge results in increase in Km, decrease in kcat value, loss of activity at 58°C) [Aspergillus niger]; C31G (site-directed mutagenesis, the mutant shows altered pH and temperature optima compared to the wild-type enzyme) [Aspergillus niger]; C345G (removal of disulfide bridge results in decrease in kcat value, loss of activity at 58°C) [Aspergillus niger]; C435G (site-directed mutagenesis, the mutant shows altered pH and temperature optima compared to the wild-type enzyme) [Aspergillus niger]; C71S (site-directed mutagenesis, inactive mutant) [Aspergillus niger]; C71S (removal of disulfide bridge results in loss of activity) [Aspergillus niger]
pH optimum: 2.5 (mutant C435G) [Aspergillus niger]; 2.5 (recombinant mutant C435G) [Aspergillus niger]; 5 (wild-type, mutant C215S) [Aspergillus niger]; 5 (recombinant wild-type enzyme and mutant C215S) [Aspergillus niger]; 5.5 (mutant C31G) [Aspergillus niger]; 5.5 (recombinant mutant C31G) [Aspergillus niger]; 6 (mutant C264G) [Aspergillus niger]; 6 (recombinant mutant C264G) [Aspergillus niger]
pH range: pH profiles of wild-type and mutant phytases PhyA, overview [Aspergillus niger]
Temperature optimum: 37 °C (mutants C215S, C264G) [Aspergillus niger]; 37 °C (recombinant mutants C215S and C264G) [Aspergillus niger]; 42 °C (mutant C435G) [Aspergillus niger]; 42 °C (recombinant mutant C435G) [Aspergillus niger]; 53 °C (mutant C31G) [Aspergillus niger]; 53 °C (recombinant mutant C31G) [Aspergillus niger]; 58 °C (wild-type) [Aspergillus niger]; 58 °C (recombinant wild-type enzyme) [Aspergillus niger]
Cloning: expression in Pichia pastoris [Aspergillus niger]; gene phyA, expression in Pichia pastoris strain X33, subcloning in Escherichia coli strain JM109 and DH5alpha [Aspergillus niger]
Purification: recombinant wild-type enzyme mutant enzymes from Pichia pastoris strain X33 by ammonium sulfate fractionation, and two different steps of ion exchange chromatography [Aspergillus niger]
Names used: PhyA [Aspergillus niger]

Celem, E.B.; Onal, S. Immobilization of avocado phytase on epoxy-activated Sepabead EC-EP and its application in soymilk phytate hydrolysis (2009), Artif. Cells Blood Substit. Immobil. Biotechnol., 37, 195-202.
Organisms: Persea americana
pH stability: 3-8 (both native enzyme and immobilized on Sepabead EC-EP)
Thermal stability: 70 °C (stable below, both native enzyme and immobilized on Sepabead EC-EP)
Application: synthesis (immobilization of phytase on Sepabead EC-EP and use in the biodegradation of soymilk phytate. The immobilized enzyme exhibits an activity of 0.1 U per g of carrier and activity yield of 70.83%. Optimum temperature is 55°C, optimum pH for the immobilized enzyme is 5.5. Enzyme is stable between pH 3.0-8.0 and below 70°C. The immobilized enzyme hydrolyzes 65% of soymilk phytate in 8 h at 60°C, as compared with 56% hydrolysis observed for the native enzyme over the same period of time)

Hoiberg-Nielsen, R.; Westh, P.; Arleth, L. The effect of glycosylation on interparticle interactions and dimensions of native and denatured phytase (2009), Biophys. J., 96, 153-161.
Organisms: Peniophora lycii
Post-translational modification: glycoprotein (analysis of second virial coefficients of the heavily glycosylated phytase and its enzymatically deglycosylated counterpart. The native forms of phytase and deglycosylated phytase are equally repulsive at the studied pH 8. When thermally denatured, the second virial coefficient of deglycosylated phytase decreases whereas it remaines unchanged for phytase. The expanding effect of the glycans on the denatured protein conformation relies on steric hindrance that limits the range of torsion angles available to the polypeptide)
Thermal stability: analysis of second virial coefficients of the heavily glycosylated phytase and its enzymatically deglycosylated counterpart. The native forms of phytase and deglycosylated phytase are equally repulsive at the studied pH 8. When thermally denatured, the second virial coefficient of deglycosylated phytase decreases whereas it remaines unchanged for phytase. The expanding effect of the glycans on the denatured protein conformation relies on steric hindrance that limits the range of torsion angles available to the polypeptide

Vats, P.; Bhushan, B.; Banerjee, U.C. Studies on the dephosphorylation of phytic acid in livestock feed using phytase from Aspergillus niger van Teighem (2009), Biores. Technol., 100, 287-291.
Organisms: Aspergillus niger
Protein: strain van Teighem
pH optimum: 2.5
pH range: enzyme is able to retain almost complete phytase activity in the presence of commercial livestock feed even after 48 h over various pH tested
pH stability: 2.5 (72 h, 55°C, 90-95% residual activity in presence of different commercial feeds)
Thermal stability: 55 °C (72 h, pH 2.5, 90-95% residual activity in presence of different commercial feeds)

Zhang, G.Q.; Dong, X.F.; Wang, Z.H.; Zhang, Q.; Wang, H.X.; Tong, J.M. Purification, characterization, and cloning of a novel phytase with low pH optimum and strong proteolysis resistance from Aspergillus ficuum NTG-23 (2010), Biores. Technol., 101, 4125-4131.
Organisms: Aspergillus ficuum, Aspergillus ficuum NTG-23
Natural substrates and products: phytate + H2O -> ? [Aspergillus ficuum]
Substrates and products: 2-glycerophosphate + H2O -> glycerate + phosphate (127% of the activity with myo-inositol hexakisphosphate) [Aspergillus ficuum]; 4-nitrophenyl phosphate + H2O -> 4-nitrophenol + phosphate (254% of the activity with myo-inositol hexakisphosphate) [Aspergillus ficuum, Aspergillus ficuum NTG-23]; ADP + H2O -> ? + phosphate (177% of the activity with myo-inositol hexakisphosphate) [Aspergillus ficuum]; AMP + H2O -> adenosine + phosphate (173% of the activity with myo-inositol hexakisphosphate) [Aspergillus ficuum, Aspergillus ficuum NTG-23]; ATP + H2O -> ? + phosphate (256% of the activity with myo-inositol hexakisphosphate) [Aspergillus ficuum]; D-fructose 6-phosphate + H2O -> D-fructose + phosphate (228% of the activity with myo-inositol hexakisphosphate) [Aspergillus ficuum, Aspergillus ficuum NTG-23]; D-glucose 6-phosphate + H2O -> D-glucose + phosphate (190% of the activity with myo-inositol hexakisphosphate) [Aspergillus ficuum, Aspergillus ficuum NTG-23]; the enzyme exhibits a broad substrate selectivity, substrate are e.g. ATP, ADP, AMP, glucose-6-phosphate, fructose-6-phosphate, 4-nitrophenyl phosphate, and beta-glycerophosphate [Aspergillus ficuum, Aspergillus ficuum NTG-23]; myo-inositol hexakisphosphate + H2O -> myo-inositol 1,2,4,5,6-pentakisphosphate + myo-inositol-1,2,5,6 tetrakisphosphate + phosphate (sodium salt) [Aspergillus ficuum]
Metals and ions: no effect: Ca2+, Mg2+, Mn2+, Zn2+ [Aspergillus ficuum]; no activation or inhibition by cations K+, Ca2+, Mg2+, Mn2+, Zn2+, Cd2+, Cu2+, Pb2+, Hg2+, Fe3+, and Al3+ [Aspergillus ficuum]
Activators (+): EDTA (slight stimulation) [Aspergillus ficuum]; EDTA (slight activation at 1-10 mM) [Aspergillus ficuum]
Specific activity: 150 µmol/min/mg (37°C, pH 2.5) [Aspergillus ficuum]; 150.1 µmol/min/mg (purified native enzyme, pH 2.5, 37°C) [Aspergillus ficuum]
Function: the enzyme shows strong resistance toward pepsin and trypsin [Aspergillus ficuum]
Source tissue: mycelium [Aspergillus ficuum]
Subunits: monomer (1 * 65500, SDS-PAGE) [Aspergillus ficuum]
Molecular weight: 65500 Da (gel filtration) [Aspergillus ficuum]
pH optimum: 1.3 [Aspergillus ficuum]
Temperature optimum: 67 °C [Aspergillus ficuum]
Thermal stability: 60-70 °C (purified native enzyme, stable at 60°C, no obvious loss of activity upon incubation at 70°C for 20 min) [Aspergillus ficuum]; 70 °C (20 min, no loss of activity) [Aspergillus ficuum]
Stability: enzyme shows strong resistance toward pepsin and trypsin [Aspergillus ficuum]
Purification: native enzyme 71.5fold by anion exchange chromatography, cation exchange chromatography, and gel filtration [Aspergillus ficuum]
Application: agriculture (the phytase has the potential to be useful as an animal feed supplement) [Aspergillus ficuum]; nutrition (the phytase has the potential to be useful as an animal feed supplement) [Aspergillus ficuum]

Fu, D.; Huang, H.; Meng, K.; Wang, Y.; Luo, H.; Yang, P.; Yuan, T.; Yao, B. Improvement of Yersinia frederiksenii phytase performance by a single amino acid substitution (2009), Biotechnol. Bioeng., 103, 857-864.
Organisms: Yersinia frederiksenii
Substrates and products: myo-inositol hexakisphosphate + H2O -> 1D-myo-inositol 1,2,4,5,6-pentakisphosphate + 1D-myo-inositol-1,2,5,6 tetrakisphosphate + phosphate (sodium salt)
Specific activity: 428 µmol/min/mg (pH 2.5, 37°C)
Variants: S51A (optimum temperature and pH similar to wild-type); S51D (optimum temperature and pH similar to wild-type); S51I (shift in optimal pH to 5.0. Compared with wild-type, mutant S51T shows higher specific activity, greater activity over pH 2.0-5.5, and increased thermal and acid stability); S51K (optimum temperature and pH similar to wild-type); S51T (shift in optimal pH to 4.5. Specific activity of S51T at pH 4.5 is 5.5fold higher than the corresponding specific activity of wild-type)
Subunits: x * 46000, SDS-PAGE, x * 45900, calculated
Molecular weight: 45900 Da (x * 46000, SDS-PAGE, x * 45900, calculated); 46000 Da (x * 46000, SDS-PAGE, x * 45900, calculated)
pH optimum: 2.5
Temperature optimum: 45 °C
pH stability: 1-2 (1 h, 37°C, unstable); 2-3 (1 h, 37°C, loss of 60% of activity)
Thermal stability: 60 °C (2 min, pH 2.5, complete loss of activity for wild-type. Mutants S51I and S51T retain about 80% of activity)
Names used: AppA

Li, G.; Yang, S.; Li, M.; Qiao, Y.; Wang, J. Functional analysis of an Aspergillus ficuum phytase gene in Saccharomyces cerevisiae and its root-specific, secretory expression in transgenic soybean plants (2009), Biotechnol. Lett., 31, 1297-1303.
Organisms: Aspergillus ficuum
Protein: phyA (Q8J255)
Cloning: expression in Glycine max, control of a root-specific promoter
Application: synthesis (expression of phytase in Glycine max under control of a root-specific promoter. The phytase activity and phosphate levels in transgenic soybean root secretions are 4.7 U/mg protein and 439 microM, respectively, compared to 0.8 U/mg protein and 120 microM, respectively, in control soybeans)

Fu, D.; Huang, H.; Luo, H.; Wang, Y.; Yang, P.; Meng, K.; Bai, Y.; Wu, N.; Yao, B. A highly pH-stable phytase from Yersinia kristeensenii: Cloning, expression, and characterization (2008), Enzyme Microb. Technol., 42, 499-505.
Organisms: Yersinia kristensenii
Substrates and products: myo-inositol hexakisphosphate + H2O -> 1D-myo-inositol 1,2,4,5,6-pentakisphosphate + 1D-myo-inositol-1,2,5,6 tetrakisphosphate + phosphate; soybean meal + H2O -> ? + phosphate
Inhibitors (-): Cu2+ (61% residual activity); Fe3+ (complete inhibition); Hg2+ (10% residual activity); Pd2+ (25% residual activity); SDS (complete inhibition); Zn2+ (35% residual activity)
KM: 0.078 mM for myo-inositol hexakisphosphate (pH 4.5, 55°C)
Specific activity: 2656 µmol/min/mg (pH 4.5, 55°C)
Post-translational modification: glycoprotein (sequence contains a putative N-glycosylation site at residue R198, molecular mass decreases after treatment with Endo H); proteolytic modification (sequence contains a signal peptide of 24 amino acids)
Subunits: x * 45900, calculated for mature protein, x * 48000, SDS-PAGE
Molecular weight: 45900 Da (x * 45900, calculated for mature protein, x * 48000, SDS-PAGE); 48000 Da (x * 45900, calculated for mature protein, x * 48000, SDS-PAGE)
pH optimum: 4.5
pH range: 2-6.5
Temperature optimum: 55 °C
pI: 6.2 (calculated)
pH stability: 1.5-11 (37°C, 3 h, more than 90% of initial activity)
Thermal stability: 80 °C (10 min, 46% residual activity)
Cloning: expression in Pichia pastoris

George, T.; Richardson, A.; Li, S.; Gregory, P.; Daniell, T. Extracellular release of a heterologous phytase from roots of transgenic plants: Does manipulation of rhizosphere biochemistry impact microbial community structure? (2009), FEMS Microbiol. Ecol., 70, 433-445.
Organisms: Aspergillus niger, Peniophora lycii
Cloning: expression in Nicotiana tabacum [Aspergillus niger, Peniophora lycii]
Application: agriculture (the presence of rhizosphere microorganisms reduces the dependence of plants on extracellular secretion of phytase from roots when grown in a phosphate-deficient soil. The expression of phytase in transgenic plants has little or no impact on the microbial community structure as compared with control plant lines, whereas soil treatments, such as the addition of phosphate, has large effects. Soil microorganisms are explicitly involved in the availability of phosphate to plants and the microbial community in the rhizosphere appears to be resistant to the impacts of single-gene changes in plants designed to alter rhizosphere biochemistry and nutrient cycling) [Aspergillus niger, Peniophora lycii]

Harnpicharnchai, P.; Sornlake, W.; Tang, K.; Eurwilaichitr, L.; Tanapongpipat, S. Cell-surface phytase on Pichia pastoris cell wall offers great potential as a feed supplement (2010), FEMS Microbiol. Lett., 302, 8-14.
Organisms: Aspergillus niger
Localisation: cell surface (recombinant protein, localization to cell suface of Pichia pastoris with a glycosylphosphatidylinositiol anchoring system)
pH optimum: 3 (and 5.5); 5.5 (and 3.0)
Temperature optimum: 50-55 °C
Application: biotechnology (Pichia pastoris containing cell-surface phytase releases phosphorus from feedstuff at a level similar to secreted phytase); nutrition (Pichia pastoris containing cell-surface phytase releases phosphorus from feedstuff at a level similar to secreted phytase. Pichia pastoris with phytase displayed on its surface has a great potential as a whole-cell supplement to animal feed)